4-oxo-2-nonenal
Oryctolagus cuniculus, Comparative Toxicogenomics Database, MeSH C403894

Interactions in context:
- AKR1B10 protein results in increased reduction of 4-oxo-2-nonenal (PMID 23261715)
